Pathway figure: Perspectives on miRNAs Targeting DKK1 for Developing Hair Regeneration Therapy
Paper: Perspectives on miRNAs Targeting DKK1 for Developing Hair Regeneration Therapy. Dimitri Papukashvili, et al. Cells. 2021 Nov;10(11):2957. PMC8616136, F6
Possible Homo sapiens genes, matched automatically to the figure's text: DKK1, CTNNB1, APC, LRP6, LRP5, GSK3B

Caption: Schematic illustration of miRNAs role in hair growth. miRNAs targeting DKK1 allow Wnt to bind LRP5/6 and Fz to activate the signaling pathway and promote hair growth. Abbreviations: DKK1, dickkopf-related protein 1; Wnt, wingless and integrated-1; Fz, frizzled; LRP5/6, low-density lipoprotein receptor-related proteins 5/6; GSK-3β, glycogen synthase kinase 3β; CK1, casein kinase 1; DVL, dishevelled; APC, adenomatous polyposis coli; TCF/LEF, T-cell factor/lymphoid enhancer factor.
